Pyrin inflammasome
Organism: Mus musculus
Complex Portal accession: CPX-4244
Also called: MEFV inflammasome; CASP1-MEFV inflammasome; CASP1-pyrin inflammasome

A pro-inflammatory thiol protease complex that is up-regulated in response to inactivating modifications of Rho GTPases by various bacterial species (Clostridium difficile, Vibrio parahemolyticus, Clostridium botulinum, Burkholderia cenocepacia and Bordetella pertussis). Primarily acts in myeloid cells. Activating platform for Caspase-1 (CPX-4242) through proximity-induced self-cleavage in an ATP-dependent reaction. Activated Caspase-1 cleaves interleukins 1beta (Il1b, P10749) and Il18 (P70380) releasing the mature cytokines which are involved in a variety of inflammatory processes and is also involved in pyroptosis of macrophages, a special case of cell death, associated with infection by intracellular pathogens where it cleaves Gsdmdc1 (Q9D8T2). It belongs to the family of Inflammasomes that includes NLRP1 inflammasome (CPX-4261, CPX-4266, CPX-4269, CPX-4270 and CPX-4271), NLRP3 inflammasome (CPX-4241), NLRC4 inflammasome and AIM2 inflammasome (CPX-4243).

Properties: The Pyrin inflammasome is a multimeric protein complex that typically comprises nucleator (Mefv), adaptor (Pycard/ASC), and effector (zymogen procaspase-1) subunits. Mefv binds the pyrin domain (PYD) of the subunit Pycard (ASC) with its PYD. This causes Pycard (ASC) to convert to a prion-like form and generate long Pycard (ASC) filaments (or specks) that are crucial to inflammasome activation. Pro-caspase-1 then interacts with Pycard (ASC) through CARD-CARD interactions and forms its own prion-like filaments that branch off of the Pycard (ASC) filaments. Sequence alignment and secondary structure predictions allowed identification of four functional units in human MEFV (O15553): a pyrin domain (PYD), a zinc finger domain (bBox), a coiled coil (CC) domain and a B30.2/SPRY domain. By contrast, mouse Mefv also contains the PYD bBox and CC, but lacks a B30.2/SPRY domain. The role of the B30.2/SPRY domain in human MEFV is unclear. Human and mouse Pyrin inflammasomes appear to have similar functions.

Gene Ontology: pyroptosis (GO:0070269); positive regulation of inflammatory response (GO:0050729); cysteine-type endopeptidase activity (GO:0004197); positive regulation of interleukin-1 beta production (GO:0032731); pattern recognition receptor signaling pathway (GO:0002221); endopeptidase activator activity (GO:0061133); inflammasome complex (GO:0061702); microtubule (GO:0005874)

Components:
1. Casp1 (Caspase-1, UniProt P29452)
2. Pycard (Apoptosis-associated speck-like protein containing a CARD, UniProt Q9EPB4)
3. Mefv (Pyrin, UniProt Q9JJ26)

EC: 3.4.22.36
PDB structures: 2n1f
EMDB maps: EMD-2971
Evidence: biological system reconstruction evidence based on inference from background scientific knowledge used in manual assertion (ECO:0005547)
References: PMID 16037825, PMID 27911804, PMID 29196474, PMID 29148036, PMID 29718184